Reaction catalysed:
- a polar amino acid(out) + ATP + H2O = a polar amino acid(in) + ADP + phosphate + H(+)
Rhea reactions: a polar amino acid(out) + ATP + H2O = a polar amino acid(in) + ADP + phosphate + H(+) (RHEA:14673); L-arginine(out) + ATP + H2O = L-arginine(in) + ADP + phosphate + H(+) (RHEA:29879); L-ornithine(out) + ATP + H2O = L-ornithine(in) + ADP + phosphate + H(+) (RHEA:29883); L-lysine(out) + ATP + H2O = L-lysine(in) + ADP + phosphate + H(+) (RHEA:29887)

Swiss-Prot proteins (13 in 9 organisms):
- Corynebacterium efficiens (strain DSM 44549 / YS-314 / AJ 12310 / JCM 11189 / NBRC 100395): gluA (Q8RQL7)
- Corynebacterium glutamicum (strain ATCC 13032 / DSM 20300 / JCM 1318 / BCRC 11384 / CCUG 27702 / LMG 3730 / NBRC 12168 / NCIMB 10025 / NRRL B-2784 / 534): argV (Q8NQU4), gluA (P48243)
- Escherichia coli (strain K12): artP (P0AAF6), gltL (P0AAG3), hisP (P07109)
- Escherichia coli O157:H7: artP (P0AAF8), gltL (P0AAG4)
- Escherichia coli O6:H1 (strain CFT073 / ATCC 700928 / UPEC): artP (P0AAF7)
- Haemophilus influenzae (strain ATCC 51907 / DSM 11121 / KW20 / Rd): artP (P45092)
- Pseudomonas aeruginosa (strain ATCC 15692 / DSM 22644 / CIP 104116 / JCM 14847 / LMG 12228 / 1C / PRS 101 / PAO1): hisP (Q9HZS1)
- Salmonella typhimurium (strain LT2 / SGSC1412 / ATCC 700720): hisP (P02915)
- Shigella flexneri: artP (P0AAF9)

This is EC 7.4.2.1, ABC-type polar-amino-acid transporter.
Other names: histidine permease; polar-amino-acid-transporting ATPase
Class: Translocases (EC 7.-.-.-) > Catalysing the translocation amino acids and peptides (EC 7.4.-.-) > Linked to the hydrolysis of a nucleoside triphosphate (EC 7.4.2.-)
Comments:
- An ATP-binding cassette (ABC) type transporter, characterized by the presence of two similar ATP-binding domains/proteins and two integral membrane domains/proteins.
- The enzyme, found in bacteria, interacts with an extracytoplasmic substrate binding protein and mediates the import of polar amino acids.
- This entry comprises bacterial enzymes that import His, Arg, Lys, Glu, Gln, Asp, ornithine, octopine and nopaline.
- Formerly EC 3.6.3.21.
